PyrSR Two-Component Signal Transduction System

Organism: Escherichia coli K-12 MG1655
Source: EcoCyc 27.1

Identifier: PWY0-1550
Synonyms: YpdAB
Pathway class: Signal transduction pathways
Evidence: computational, experimental
References: PMID 30420452, 12366850, 23222720, 9205844

Summary:
PyrSR is a pyruvate sensing two-component signal transduction system (TCS); the PyrSR system senses and responds to elevated concentrations of extra-cellular pyruvate during nutrient limitation.

PyrSR induces expression of a putative pyruvate transporter - YhjX - in response to the presence of extracellular pyruvate; PyrSR contributes to the control of nutrient scavenging which occurs upon entry into stationary phase under carbon starvation [PMID 23222720]. Cross-talk between the PyrSR TCS and the BtsSR Two-Component Signal Transduction System has been demonstrated, and the two systems are proposed to constitute a nutrient-sensing regulatory network [PMID 24659770] (see also [PMID 29038258]). PyrSR is a low-affinity pyruvate sensing two-component sytem; PyrSR activates its major target, YhjX, in response to high concentrations of extracellular pyruvate (1mM and greater) [PMID 30624637]. Resuscitation of cold-stressed, viable but nonculturable (VBNC) cells with pyruvate requires the PyrSR and BtsSR signaling network [PMID 30420452]. 

PyrS is an inner membrane protein predicted to function as a sensor kinase; PyrS may function as a sensor of extracellular pyruvate, transferring a phosphate group to the response regulator and transcription factor PyrR, which in turn activates expression of the inner membrane protein and putative transporter YhjX [PMID 23222720]. PyrR is a dual regulator which directly controls a number of targets (astCADBE, xthA, yghW, gltBD, yhcC, yfiD, pbpC) in addition to yhjX [PMID 30624637].

Activated PyrSR has a negative effect on the expression of btsT - the target of the BtsSR TCS [PMID 24659770].

Steps:
1. PyrS-N-phospho-L-histidine [membrane] + DNA-binding transcriptional activator PyrR [in] => sensor histidine kinase PyrS [membrane] + DNA-binding transcriptional dual regulator PyrR-phosphorylated [in] (EC 2.7.99; RXN0-7040; location: inner membrane (sensu Gram-negative Bacteria))
   no enzyme is linked to this step in the database
2. sensor histidine kinase PyrS [membrane] + ATP [in] => PyrS-N-phospho-L-histidine [membrane] + ADP [in] (EC 2.7.13.3; RXN0-7039; location: inner membrane (sensu Gram-negative Bacteria))
   no enzyme is linked to this step in the database

Genes (2): pyrS, pyrR
